Map2k4: innate immunity interactions
Curated in InnateDB. Organism: Mus musculus.

- Complex of 8 interactors (physical association). anti bait coimmunoprecipitation, macrophage, bone marrow, PMID 19898473
- Complex of 9 interactors (physical association). coimmunoprecipitation, B cell, splenocyte, PMID 18635759
- Flna physically interacts with Map2k4 (physical interaction). gst pull down, forebrain, PMID 17145501
- Map2k4 interacts with Mir92-1 (transcriptional regulation; Mir92-1 rna, Map2k4 rna). enzymatic study, epithelial cell, embryonic kidney cell line, PMID 23355465
- Map3k4 physically interacts with Map2k4 (physical interaction). gst pull down, forebrain, PMID 17145501
- Phosphorylation of Map2k4 by MAP3K3 (phosphorylation; MAP3K3 as enzyme, Map2k4 as enzyme target). in-gel kinase assay, kidney cell line, PMID 11343802
- Phosphorylation of Map2k4 by MAP3K2 (phosphorylation; MAP3K2 as enzyme, Map2k4 as enzyme target). in-gel kinase assay, kidney cell line, PMID 11343802
- Phosphorylation of Map2k4 by MAP3K5 (phosphorylation; Map2k4 as enzyme target, MAP3K5 as enzyme). in-gel kinase assay, kidney cell line, PMID 8940179